Protein sumoylation in Arabidopsis thaliana (Mouse-ear cress)

Class: Protein modification

Member: E3 SUMO-protein ligase MMS21, gene MMS21 (At3g15150), UniProt Q8GYH7, EC 2.3.2.-
  Location: Nucleus. Cytoplasm
  Function: E3 SUMO-protein ligase that modulates cell cycle progression and functions as a repressor of endocycle onset in meristems. May function downstream of the meristem patterning transcription factors PLETHORA 1 and 2 (PLT1 and PLT2) in root meristem development. Modulates the expression of the mitotic cyclins CYCB1-1 and CYCB1-2 and cyclin-dependent kinases CDKB1-1 and CDKB2-1 in root meristem. Involved in cytokinin signaling in root development.
Member: E4 SUMO-protein ligase PIAL1, gene PIAL1 (At1g08910), UniProt A0A0A7EPL0, EC 2.3.2.-
  Location: Nucleus
  Function: Together with MOM1 and PIAL2, regulates transcriptional gene silencing (TGS) independently of changes in DNA methylation (PubMed:27113777). E4-type SUMO ligase that promotes SUMO chain formation in a SCE1-dependent manner and thus contributes to a pathway for proteolytic removal of sumoylation substrates (PubMed:25415977). Involved in stress responses (e.g. osmotic, salt and abscisic acid ABA) and sulfur metabolism (PubMed:25415977).
  Evidence for the pathway: experimental (PMID:25415977)
Member: E4 SUMO-protein ligase PIAL2, gene PIAL2 (At5g41580), UniProt F4JYG0, EC 2.3.2.-
  Location: Nucleus
  Function: Together with MOM1 and PIAL1, regulates transcriptional gene silencing (TGS) independently of changes in DNA methylation (PubMed:27113777). E4-type SUMO ligase that promotes SUMO chain formation in a SCE1-dependent manner and thus contributes to a pathway for proteolytic removal of sumoylation substrates (PubMed:25415977). Involved in stress responses and sulfur metabolism (PubMed:25415977).
  Evidence for the pathway: experimental (PMID:25415977)
Member: SUMO-activating enzyme subunit 1A, gene SAE1A (At4g24940), UniProt Q8VY78
  Location: Nucleus
  Function: The dimeric enzyme acts as an E1 ligase for SUMO1 and SUMO2. It mediates ATP-dependent activation of SUMO proteins and formation of a thioester with a conserved cysteine residue on SAE2. Functionally redundant with its paralog SAE1B.
Member: SUMO-activating enzyme subunit 1B-1, gene SAE1B-1 (At5g50580), UniProt P0DI12
  Location: Nucleus
  Function: The dimeric enzyme acts as an E1 ligase for SUMO1 and SUMO2. It mediates ATP-dependent activation of SUMO proteins and formation of a thioester with a conserved cysteine residue on SAE2. Functionally redundant with its paralog SAE1A.
Member: SUMO-activating enzyme subunit 1B-2, gene SAE1B-2 (At5g50680), UniProt P0DI13
  Location: Nucleus
  Function: The dimeric enzyme acts as an E1 ligase for SUMO1 and SUMO2. It mediates ATP-dependent activation of SUMO proteins and formation of a thioester with a conserved cysteine residue on SAE2. Functionally redundant with its paralog SAE1A (By similarity).
Member: SUMO-activating enzyme subunit 2, gene SAE2 (At2g21470), UniProt Q9SJT1, EC 2.3.2.-
  Location: Nucleus
  Function: The dimeric enzyme acts as an E1 ligase for SUMO1 and SUMO2. It mediates ATP-dependent activation of SUMO proteins and formation of a thioester with a conserved cysteine residue on SAE2.
Member: SUMO-conjugating enzyme SCE1, gene SCE1 (At3g57870), UniProt Q42551, EC 2.3.2.-
  Function: SUMO-conjugating enzyme that accepts the SUMO proteins from the E1 SUMO-activating heterodimer SAE1/SAE2 and catalyzes its covalent attachment to other proteins with the E3 SUMO ligases SIZ1 and MMS21. Associates with SIZ1 for sumoylation of the transcription factor GTE3.
Member: E3 SUMO-protein ligase SIZ1, gene SIZ1 (At5g60410), UniProt Q680Q4, EC 2.3.2.-
  Location: Nucleus speckle
  Function: E3 SUMO protein ligase involved in regulation processes. Mediates SUMO/ attachment to PHR1, a MYB transcriptional activator controlling the phosphate deficiency responses (PubMed:15894620). Functions as an upstream negative regulator of salicylic acid (SA) accumulation and subsequent SA-mediated systemic acquired resistance (SAR) signaling. Probably not involved in jasmonic acid (JA)-mediated defense response. Participates in abiotic stress-induced sumoylation. Controls heat shock-induced SUMO1 and SUMO2 conjugation and facilitates basal thermotolerance. Involved in freezing tolerance by mediating sumoylation of ICE1, a transcription activator of the cold signaling regulator CBF3/DREB1A. Acts as a positive regulator of drought stress tolerance. Acts as a floral repressor that promotes FLC expression by repressing FLD activity through sumoylation. Acts as a negative regulator of abscisic acid (ABA) signaling through ABI5 sumoylation. Mediates sumoylation of SCE1, GTE3 and GTE5. Functions as a negative regulator of SnRK1 signaling through sumoylation of several components of the SnRK1 complex (PubMed:26662259).
Member: SUMO-conjugating enzyme UBC9, gene UBC9 (At4g27960), UniProt P35132, EC 2.3.2.-
  Function: Accepts the ubiquitin-like protein SUMO/SMT3 from the E1 complex and catalyzes its covalent attachment to other proteins. Mediates the selective degradation of short-lived and abnormal proteins.
